Protein lipoylation via exogenous pathway in Escherichia coli O81 (strain ED1a)

Class: Protein modification

Sub-pathway: protein N(6)-(lipoyl)lysine from lipoate
Step 1 of 2: Lipoate-protein ligase A, gene lplA (ECED1_5257), UniProt B7MTD2, EC 6.3.1.20
  L-lysyl-[lipoyl-carrier protein] + (R)-lipoate + ATP = N(6)-[(R)-lipoyl]-L-lysyl-[lipoyl-carrier protein] + AMP + diphosphate + H(+) [RHEA:49288]
  Location: Cytoplasm
  Function: Catalyzes both the ATP-dependent activation of exogenously supplied lipoate to lipoyl-AMP and the transfer of the activated lipoyl onto the lipoyl domains of lipoate-dependent enzymes.
  Evidence for the pathway: by sequence model
Step 2 of 2: Lipoate-protein ligase A, gene lplA (ECED1_5257), UniProt B7MTD2, EC 6.3.1.20
  L-lysyl-[lipoyl-carrier protein] + (R)-lipoate + ATP = N(6)-[(R)-lipoyl]-L-lysyl-[lipoyl-carrier protein] + AMP + diphosphate + H(+) [RHEA:49288]
  Location: Cytoplasm
  Function: Catalyzes both the ATP-dependent activation of exogenously supplied lipoate to lipoyl-AMP and the transfer of the activated lipoyl onto the lipoyl domains of lipoate-dependent enzymes.
  Evidence for the pathway: by sequence model
